Disrupted, energy metabolism leads to Activation, Apoptosis signaling
Key event relationship 3599, AOP-Wiki
Upstream event: Disrupted, energy metabolism
Downstream event: Activation, Apoptosis signaling

Part of:
- DBDPE-induced DNA strand breaks and LDH activity inhibition leading to population growth rate decline via energy metabolism disrupt and apoptosis (AOP 592)